Abscisic alcohol (cpd09442) in ModelSEED biochemistry

formula C15H22O3, charge 0, mass 250.0; SMILES CC1=CC(=O)CC(C)(C)[C@@]1(O)/C=C/C(C)=C\CO; InChIKey GRJFTUSJGMRSSJ-KICRZJJPSA-N

Synonyms: cis-abscisic alcohol; ABA alcohol; abscisic acid alcohol

KEGG C13456; MetaCyc CPD4FS-7

Formed in:
- Abscisic aldehyde + Donor-H2 <=> Abscisic alcohol + Acceptor (rxn26764, EC 1.1.1.-)
Consumed in:
- Abscisic alcohol => 2 H+ + Abscisic aldehyde (rxn04767)
- Abscisic alcohol => (-)-ABA (rxn04768)
- Abscisic alcohol <=> trans-ABA alcohol (rxn26765, EC 5.2.1.-)
- O2 + Abscisic alcohol + NAD-P-OR-NOP <=> H2O + (-)-ABA + NADH-P-OR-NOP (rxn26766, EC 1.14.13.-)
- NADP + O2 + Abscisic alcohol => H2O + NADPH + (-)-ABA (rxn37457, EC 1.14.13.-)
- NAD + O2 + Abscisic alcohol => H2O + NADH + (-)-ABA (rxn37458, EC 1.14.13.-)
- 2 O2 + Abscisic alcohol + 2 Reduced flavin <=> 3 H2O + 3 H+ + (-)-ABA + 2 Flavin (rxn40620)
- O2 + Abscisic alcohol + Reduced flavin <=> 2 H2O + H+ + Abscisic aldehyde + Flavin (rxn48446)